D-ribose 1,5-phosphomutase
KEGG reaction R01057

Equation
alpha-D-Ribose 1-phosphate <=> D-Ribose 5-phosphate

Compounds
  D-Ribose 5-phosphate (C00117, C5H11O8P)
  alpha-D-Ribose 1-phosphate (C00620, C5H11O8P)

Substrate-product pairs
  D-Ribose 5-phosphate / alpha-D-Ribose 1-phosphate (RC00408)

Pathways
  Pentose phosphate pathway (map00030)
  Purine metabolism (map00230)
  Metabolic pathways (map01100)

Enzymes
  2.7.5.2 Transferred to (EC 5.4.2.2)
  phosphopentomutase (EC 5.4.2.7)

Orthologs
  phosphoglucomutase (pgm, K01835): human PGM1; budding yeast PGM1, PGM2, PRM15; Arabidopsis PGM3, PGM2, PGM; E. coli pgm
  phosphopentomutase (deoB, K01839): E. coli yhfW, deoB
  phosphomannomutase / phosphoglucomutase (pmm-pgm, K15778)
  phosphoglucomutase / phosphopentomutase (PGM2, K15779): human PGM2
  phosphopentomutase (ppm, K22199)

Comment
  intermediate (see)

Cross-references
  RHEA: 18796
